Gamma-secretase complex (Aph1a, Psen1, Psenen, Ncstn)
Organism: Mus musculus
Source: CORUM 5.0

Subunits:
- Aph1a
- Ncstn
- Psen1
- Psenen